Organism: Homo sapiens

Steps, following the curated links (steps without a link are placed after those that make their inputs):

Step 1. Translocation of Ezrin to plasma membrane
Equation: EZR [cytosol] + PIP2 [plasma membrane] → EZR:PIP2 [plasma membrane]
Ezrin is a member of the ezrin/radixin/moesin (ERM) family that acts as a linker between the plasma membrane and the actin cytoskeleton. Ezrin exists in a dormant, monomeric form in which its FERM/NERMAD and C-ERMAD domains are associated, masking membrane and F-actin binding regions. On production of PIP2, ezrin binds it, is recruited to the plasma membrane, and undergoes conformational changes unmasking the two binding sites.
Where:
  PIP2 = 1-phosphatidyl-1D-myo-inositol 4,5-bisphosphate(5-)
  EZR:PIP2 = complex of PIP2, EZR
PMID: 12154370
Next: step 2

Step 2. Phosphorylation and activation of Ezrin
Equation: EZR:PIP2 [plasma membrane] + ATP [cytosol] → ADP [cytosol] + pEzrin:PIP2 [plasma membrane]
Catalysed by: p-Y90,T538,S676,S695-PRKCQ [plasma membrane], diacylglycerol-dependent, calcium-independent serine/threonine kinase activity (EC 2.7.11.13)
PIP2 places Ezrin at the membrane in a location to be phosphorylated, and thereby activated, by protein kinase-C theta.
Where:
  pEzrin:PIP2 = complex of PIP2, p-T567-EZR
  p-T567-EZR: with O-phospho-L-threonine at 567
  p-Y90,T538,S676,S695-PRKCQ: with O4'-phospho-L-tyrosine at 90, O-phospho-L-threonine at 538, O-phospho-L-serine at 676, O-phospho-L-serine at 695
PMID: 12154370
Next: step 3

Step 3. DCC interaction with Ezrin
Equation: DCC + pEzrin:PIP2 → DCC:Ezrin complex
Takes place in: plasma membrane
Phosphorylated Ezrin can link in microfilaments to the plasma membrane by direct association with transmembrane proteins such as the cytoplasmic domain of DCC.
Where:
  DCC:Ezrin complex = complex of DCC, pEzrin:PIP2
PMID: 16762451, 12154370

Step 4. PIKE-L interaction with UNC5B
Equation: UNC5B [plasma membrane] + AGAP2 [cytosol] → UNC5B:AGAP2 [plasma membrane]
PIKE-L a brain-specific GTPase selectively associates with UNC5B but not with other family members of UNC5. Netrin-1 enhances this interaction and this interaction triggers the activation of PI3K kinase signalling, prevents UNC5B's pro-apoptotic activity and enhances neuronal survival.
Where:
  UNC5B:AGAP2 = complex of UNC5B, AGAP2
PMID: 18469807

Step 5. DCC interaction with SIAH2
Equation: DCC:NTN1 [plasma membrane] + SIAH2 [cytosol] → NTN1:DCC:SIAH2 [plasma membrane]
Siah-2 binds to the DCC protein and promote its proteolysis via the ubiquitin-proteasome pathway.
Where:
  DCC:NTN1 = complex of DCC, NTN1
  NTN1:DCC:SIAH2 = complex of DCC:NTN1, SIAH2
PMID: 9858595
Follows, from another pathway: DCC interaction with Netrin-1

Step 6. DCC interaction with SIAH1
Equation: DCC:NTN1 [plasma membrane] + SIAH1 [cytosol] → NTN1:DCC:SIAH1 [plasma membrane]
Siah-1 binds DCC and promotes its proteolysis via the ubiquitin-proteasome pathway. Siah-1 contains an N-terminal RING domain that is involved in proteolysis function and a C-terminal sequence that is involved in its oligomerization and binding to target proteins, such as DCC.
Where:
  NTN1:DCC:SIAH1 = complex of DCC:NTN1, SIAH1
PMID: 9858595
Follows, from another pathway: DCC interaction with Netrin-1

Step 7. Neogenin binds Netrin-1
Equation: NEO1 [plasma membrane] + NTN1 [extracellular region] → NTN1:NEO1 [plasma membrane]
Netrin-1 is not only involved as an axon guidance cue during the development of nervous system but is also involved in the morphogenesis of the mammary glands. Netrin-1 acts as a short-range attractant and has an adhesive, rather than a guidance, function during mammary gland morphogenesis. In the developing mammary gland, netrin-1 acts locally through neogenin to maintain close apposition of cap cells and prelumenal cells at the leading edge of the TEB (Terminal end bud).
Where:
  NTN1:NEO1 = complex of NEO1, NTN1
PMID: 12636918

Step 8. Myosin-X binds DCC/Neogenin
Equation: DCC,NEO1 [plasma membrane] + MYO10 [cytosol] → DCC,NEO1:MYO10 [plasma membrane]
Myosin-X, an unconventional myosin implicated in cell adhesion and filopodia elongation interacts with DCC and Neogenin and helps in their distribution in neurites. Myosin-X functions to transfer cargo proteins into filopodia and its hypothesized that Myosin-X may deliver DCC to filopodia on Netrin-1 stimulation.
Where:
  DCC,NEO1 = any of DCC, NEO1
  DCC,NEO1:MYO10 = complex of DCC,NEO1, MYO10
PMID: 17237772

Step 9. Neogenin binds repulsive guidance molecules (RGDs)
Equation: NEO1 + RGD → NEO1:RGD
Takes place in: plasma membrane
Among netrin1 receptors neogenin is the only protein to interact with the repulsive guidance molecules (RGM). RGMs are membrane bound proteins involved in axon guidance in the visual system. Neogenin is the dependence receptor and cleaved by activated caspase-3 to trigger apoptotic cell death. RGM binding blocks the cleavage of neogenin so RGM functions as a cell survival factor.
Where:
  RGD = any of RGMA, RGMB, HFE2 (HJV)
  NEO1:RGD = complex of NEO1, RGD
PMID: 15610137, 15258591

Step 10. Netrin-4 binds DCC/UNC5A
Equation: NTN4 + DCC, UNC5A → NTN4:DCC,UNC5A
Takes place in: plasma membrane
DCC and UNC5A, are also receptors for Netrin-4. The LNT domain of Netrin-4 is the key domain for this specific binding. Netrin-4 might also mediate attractive action through DCC and repulsive action through UNC5A.
Where:
  DCC, UNC5A = any of DCC, UNC5A
  NTN4:DCC,UNC5A = complex of NTN4, DCC, UNC5A
PMID: 17174565

Step 11. DCC interaction with ROBO1
Equation: ROBO1:SLIT + DCC → DCC:ROBO1:SLIT
Takes place in: plasma membrane
DCC and ROBO1 heterodimerize via conserved sequence elements in their cytoplasmic domains, namely CC1 (conserved cytoplasmic region1) in ROBO1 and P3 in DCC. The formation of this complex is dependent on the previous interaction between ROBO and its ligand (SLIT). This physical interaction between ROBO:SLIT and DCC silences the attractive effect of Netrin:DCC and regulates the midline crossing of axons.
From the analysis of multiple double mutant combinations of the ROBO:SLIT and Netrin:DCC receptor-ligand pairs, it was deduced that ROBO repulsion on its own is sufficient to prevent commissural axons from re-crossing the midline, and that Netrin:DCC is not the only source of attraction at the midline (Garbe and Bashaw 2007).
Where:
  ROBO1:SLIT = complex of ROBO1, SLIT
  SLIT = any of SLIT1, SLIT2(31-1529), SLIT3
  DCC:ROBO1:SLIT = complex of ROBO1:SLIT, DCC
PMID: 17392474
Follows, from another pathway: ROBO2 binds SLIT2; ROBO1,ROBO2 bind SLIT3; SLIT1 binds ROBO1,(ROBO2)

Genes (sub-pathways included) (44): ABLIM1, ABLIM2, ABLIM3, AGAP2, CDC42, DCC, DOCK1, DSCAM, DSCAML1, EZR, FYN, HJV, MYO10, NCK1, NEO1, NTN1, NTN4, PITPNA, PLCG1, PRKCQ, PTK2, PTPN11, RAC1, RGMA, RGMB, ROBO1, SIAH1, SIAH2, SLIT1, SLIT2, SLIT3, SRC, TRIO, TRPC1, TRPC3, TRPC4, TRPC5, TRPC6, TRPC7, UNC5A, UNC5B, UNC5C, UNC5D, WASL

Name of the pathway: Netrin-1 signaling
Reactome R-HSA-373752

Part of: Axon guidance
Sub-pathways:
- DCC mediated attractive signaling
- Netrin mediated repulsion signals
- DSCAM interactions
- Role of second messengers in netrin-1 signaling

Netrins are secreted proteins that play a crucial role in neuronal migration and in axon guidance during the development of the nervous system. To date, several Netrins have been described in mouse and humans: Netrin-1, -3/NTL2, -4/h and G-Netrins. Netrin-1 is the most studied member of the family and has been shown to play a crucial role in neuronal navigation during nervous system development mainly through its interaction with its receptors DCC and UNC5. Members of the Deleted in colorectal cancer (DCC) family- which includes DCC and Neogenin in vertebrates- mediate netrin-induced axon attraction, whereas the C. elegans UNC5 receptor and its four vertebrate homologs Unc5a-Unc5d mediate repulsion.
PMID: 10499167, 18269208